Leukotriene C4
organism not stated, Comparative Toxicogenomics Database, MeSH D017997

Interactions in context:
- [4-phenylbutyric acid results in increased activity of ABCC1 protein mutant form] which results in increased transport of Leukotriene C4 (PMID 22232552)
- ABCC1 protein binds to and results in increased transport of Leukotriene C4 (PMID 22232552)
- ABCC1 protein results in increased transport of Leukotriene C4 (PMID 21284934)
- [Adenosine Triphosphate binds to ABCC1 protein] inhibits the reaction [Leukotriene C4 binds to ABCC1 protein] (PMID 15755910)
- Indomethacin inhibits the reaction [ABCC1 protein results in increased transport of Leukotriene C4] (PMID 21284934)
- LTC4S protein results in increased chemical synthesis of Leukotriene C4 (PMID 20840853)
